Disease: Inflammatory poikiloderma with hair abnormalities and acral keratoses
KEGG disease H02713
Category: Congenital malformation

Inflammatory poikiloderma with hair abnormalities and acral keratoses (IPHAK) is a novel autosomal recessive dermatological condition caused by mutations in LTV1. LTV1 encodes one of the ribosome biogenesis factors that promote the assembly of the small ribosomal subunit.

[Genes]
  LTV1 (LTV1 ribosome biogenesis factor)

[Classification]
  Human diseases in ICD-11 classification > 20 Developmental anomalies > Multiple developmental anomalies or syndromes > LD27  Syndromes with skin or mucosal anomalies as a major feature

[Cross-references]
  ICD-11: LD27.Y
  OMIM: 620199

[References]
  Han JH et al. Mutations in the ribosome biogenesis factor gene LTV1 are linked to LIPHAK syndrome, a novel poikiloderma-like disorder. Hum Mol Genet 31:1970-1978 (2022) doi:10.1093/hmg/ddab368
